TSC22D3 (Homo sapiens): relations recorded in Comparative Toxicogenomics Database
Pathway Commons computed the links between genes from records about chemicals. Many just mean that two genes share a chemical or a treatment in the cited papers.

TSC22D3 controls expression of IL5 [PMID 16243713].
TSC22D3 has its expression controlled by ESR1 [PMID 23183181, 25136773]; NFE2L2 [PMID 23023193]; NR3C1 [PMID 25136773].
TSC22D3 has its state changed by ABCC1 [PMID 12018890, 17081986, 23052202]; ADIPOQ [PMID 19081562, 23183181]; AKR1C3 [PMID 19010312, 20036328, 23183181]; AQP9 [PMID 15336539, 16968895, 17081986, 19100828, 23563754, 25953102]; BMP15 [PMID 22366471, 23183181]; BMP2 [PMID 23183181, 23313114]; CGA [PMID 19501113, 20378682, 22451503, 23183181]; CGB3 [PMID 8263139, 18191855, 19368227, 20130263, 22429990, 22461451 and 2 more]; CGB5 [PMID 8263139, 18191855, 19368227, 20130263, 22429990, 22461451 and 2 more]; CGB8 [PMID 8263139, 18191855, 19368227, 20130263, 22429990, 22461451 and 2 more]; COMT [PMID 15288375, 23183181]; CSF3 [PMID 17081986, 22940758]; CYP19A1 [PMID 9435150, 16024248, 16030167, 16054388, 16569475, 21259292 and 4 more]; CYP1A1 [PMID 23183181, 31374317]; CYP1A2 [PMID 12814970, 25136773]; CYP1B1 [PMID 15479032, 25136773]; CYP2C19 [PMID 9714305, 23183181]; ESR1 [PMID 16061840, 23183181]; ESRRA [PMID 20351196, 23183181]; FGF8 [PMID 23183181]; FGF9 [PMID 22798350, 23183181]; FSHB [PMID 8263139, 17028438, 18535249, 19081562, 19501113, 22067323 and 12 more]; GDF9 [PMID 22366471, 23183181]; HSD17B1 [PMID 16054388, 18855374, 23183181]; HSD17B12 [PMID 16166196, 17280614, 17641292, 23183181].
TSC22D3 has its state changed by HSD17B2 [PMID 16054388, 23183181]; HSD17B4 [PMID 16054388, 23183181]; HSD17B7 [PMID 16054388, 23183181]; IGF1 [PMID 17656051, 19081562, 21239528, 21315524, 22798350, 23152920 and 2 more]; IGF2 [PMID 23183181, 24055520]; LHB [PMID 8263139, 19394185, 23183181, 23433069]; NAMPT [PMID 23183181, 23315983]; PRL [PMID 2943108, 12650681, 23183181]; SLC22A6 [PMID 21244849, 25136773]; SLC2A1 [PMID 17064664, 17081986]; SULT1E1 [PMID 23183181]; TGFB1 [PMID 18635743, 23183181]; TNF [PMID 16030167, 23183181].
TSC22D3 is affected by (-)-demecolcine [PMID 23649840]; 17alpha-ethynylestradiol [PMID 18936297]; 17beta-estradiol [PMID 17404688, 20660070, 23019147, 23183181, 23373633, 25136773 and 2 more]; 2,2',4,4',5,5'-hexachlorobiphenyl [PMID 27589886]; 2,3,7,8-tetrachlorodibenzodioxine [PMID 29704546]; 4,4'-sulfonyldiphenol [PMID 28916285]; 5-aza-2'-deoxycytidine [PMID 23300844]; Aroclor 1254 [PMID 16934159]; Arsenic [PMID 21291286]; Arsenic Trioxide [PMID 15894607, 17081986]; BKM120 [PMID 36139627]; CGP 52608 [PMID 28238834]; CH-223191 [PMID 29704546]; Copper [PMID 20971185]; DDE [PMID 27589886]; Delta(9)-tetrahydrocannabinol [PMID 26504004, 29408467, 32103029]; Enterolactone [PMID 19167446]; N-methyl-4-phenylpyridinium [PMID 24810058]; Resveratrol [PMID 19167446]; S-(1,2-dichlorovinyl)-L-cysteine [PMID 33725128]; Zinc deficiency [PMID 18593933]; acrylamide [PMID 32763439]; aflatoxin B1 [PMID 30157460]; all-trans-retinoic acid [PMID 15894607, 16054129, 20530235, 21934132, 33167477]; antimonite [PMID 32076005].
TSC22D3 is affected by avobenzone [PMID 31016361]; benzo[a]pyrene [PMID 21569818, 26001963, 27901495, 30453624, 34015484]; benzo[a]pyrene diol epoxide I [PMID 20382639]; bexarotene [PMID 17178900]; bis(2-chloroethyl) sulfide [PMID 31515601]; bisphenol A [PMID 32387340]; boron nitride [PMID 30644070]; butanal [PMID 26079696]; calcitriol [PMID 16002434, 26485663]; cannabidiol [PMID 26504004]; cisplatin [PMID 23300844, 27392435, 27594783]; cortisol [PMID 25763180, 26647222, 29957541]; coumestrol [PMID 19167446]; cyclosporin A [PMID 25562108, 27989131]; deguelin [PMID 33512557]; dexamethasone [PMID 17081986, 17998272, 18483179, 19255438, 19997594, 20671745 and 10 more]; dieldrin [PMID 31068361]; dimethyl sulfoxide [PMID 24834073]; diuron [PMID 25152437, 35967413]; ethyl methanesulfonate [PMID 23649840]; fenpyroximate [PMID 33512557]; formaldehyde [PMID 17938736, 18849615, 20655997, 23416264, 23649840]; fulvestrant [PMID 23183181, 25136773]; gallic acid [PMID 34408198]; genistein [PMID 25136773].
TSC22D3 is affected by geraniol [PMID 27683099]; hydrogen peroxide [PMID 18951874]; iron dichloride [PMID 35984750]; liquiritigenin [PMID 23183181]; medroxyprogesterone acetate [PMID 20843944]; methyl methanesulfonate [PMID 23649840]; mifepristone [PMID 25763180, 26647222, 34273429]; naphthoquinone [PMID 23811387]; nickel sulfate [PMID 25673294]; niclosamide [PMID 36318118]; ozone [PMID 35430440]; paracetamol [PMID 17562736, 21420995, 25064622, 25458485, 25704631]; perfluorooctanoic acid [PMID 36326898]; picoxystrobin [PMID 33512557]; potassium chromate [PMID 22714537]; progesterone [PMID 17404688, 20660070, 20726854, 20864642, 21795739]; silicon dioxide [PMID 23221170, 25351596]; sodium arsenite [PMID 34032870]; sotorasib [PMID 36139627]; sunitinib [PMID 31533062]; tetrathiomolybdate(2-) [PMID 37290678]; thapsigargin [PMID 29453283]; thifluzamide [PMID 33512557]; trametinib [PMID 36139627]; tributylstannane [PMID 28011154].
TSC22D3 is affected by triclosan [PMID 30510588]; tunicamycin [PMID 29453283, 33545341]; urethane [PMID 28818685]; valproic acid [PMID 25064622, 25979313]; vandetanib [PMID 16052530]; zoledronic acid [PMID 20977926].
TSC22D3 is in a complex with DAXX; ESR1; NR3C1; RORA.